Regulon: ModE3 regulon
Species: Ralstonia solanacearum GMI1000
Database: RegPrecise 3
Biological process: Tungsten homeostasis
Effector: Tungsten
Regulator family: ModE
Regulator locus tag: RS03657
Regulog: ModE3 - Ralstonia
Regulator type: Transcription factor
Regulation mode: repressor (activator)
Size: 5 genes in 2 operons
Method: comparative genomics reconstruction; positions are relative to the first gene's start codon

Regulated operons:
- tupB. Site: TCATGCAGCATCCGACATAA at -50 (score 5.2). Genes: tupB (RS03658): Tungstate ABC-type transporter, substrate-binding protein.
- modE3-H16_A1022-H16_A1023-H16_A1024. Site: TTATGTCGGATGCTGCATGA at -109 (score 5.2). Genes: modE3 (RS03657): Molybdate-responsive transcriptional regulator ModE2; H16_A1022 (RS03656): Putative ABC-type transporter, permease protein; H16_A1023 (RS03655): Putative heme-binding protein; H16_A1024 (RS03654): Conserved hypothetical protein, DUF924.
